Relations of Homo sapiens RETNLB in Comparative Toxicogenomics Database, through Pathway Commons
This database curates links between chemicals and genes. Its gene-to-gene pairs are inferred by rule, often only because both genes are linked to the same chemical, so the cited papers may not show a direct effect.

RETNLB has its expression controlled by CDX2 [PMID 18845559]; INS [PMID 28628672].
RETNLB is affected by 3-isobutyl-1-methyl-7H-xanthine [PMID 28628672]; 5-aza-2'-deoxycytidine [PMID 18845559]; CGP 52608 [PMID 28238834]; Cyclopamine [PMID 30578886]; benzo[a]pyrene [PMID 27901495]; bisphenol F [PMID 28628672]; dexamethasone [PMID 28628672]; folic acid [PMID 21867686]; indometacin [PMID 28628672].
RETNLB is in a complex with RORA.